Candidate Homo sapiens genes, from OCR of the figure and alias matching: AMT, OAT, TH

Caption: Overexpression of VgPIP1;2 induces changes in gene expression and abundance of metabolites related to N and C metabolism in rice roots. Schematic representation of nitrogen (A) and carbon metabolism (B), highlighting nitrate and ammonium uptake, amino acid synthesis and trehalose biosynthetic pathways. Heat maps represent the relative abundance of genes or metabolites in OE-3 line compared to WT genotype. Names written in red, blue or black indicate genes and metabolites significantly upregulated, downregulated or invariable, respectively, in OE-3 plants (p < 0.05). Names written in rectangles represent enzymes or transporters, while names outside rectangles represent metabolites within each pathway. NRT: NITRATE TRANSPORTER, AMT: AMMONIUM TRANSPORTER, NR: NITRATE REDUCTASE, NIR: NITRITE REDUCTASE, GS: GLUTAMINE SYNTHETASE, GOGAT: GLUTAMATE SYNTHASE, ASPAT: ASPARTATE AMINOTRANSFERASE, GAD: GLUTAMATE DECARBOXYLASE, INV: INVERTASE, SUS: SUCROSE SYNTHASE, TPS: TREHALOSE 6-PHOSPHATE SYNTHASE, TPP: TREHALOSE 6-PHOSPHATE PHOSPHATASE, Gln: glutamine, Glu: glutamate, Asp: aspartate, GABA: gamma-aminobutyric acid, Ser: serine, Ala: alanine, Gly: glycine, Pro: proline, Val: valine, Thr: threonine, Ile: isoleucine, Phe: phenylalanine, 2-OG: 2-oxoglutarate
Paper: Exploring the Effects of VgPIP1;2 Overexpression in the Roots of Young Rice Plants: Modifications in Root Architecture, Transcriptomic and Metabolomic Profiles. Ítalo Vinícius Cantanhêde Santos, et al. Plants (Basel). 2025 Dec;14(23). PMC12694057, F6
Pathway figure: Overexpression of VgPIP1;2 induces changes in gene expression and abundance of metabolites related to N and C metabolism in rice roots
